Relations of Homo sapiens HDHD5 in Comparative Toxicogenomics Database, through Pathway Commons
This database curates links between chemicals and genes. Its gene-to-gene pairs are inferred by rule, often only because both genes are linked to the same chemical, so the cited papers may not show a direct effect.

HDHD5 has its expression controlled by PPARA [PMID 19710929].
HDHD5 has its state changed by OGA.
HDHD5 is affected by Arsenic [PMID 25304211]; Bisphenol B [PMID 34186270]; CGP 52608 [PMID 28238834]; all-trans-retinoic acid [PMID 33167477]; benzo[a]pyrene [PMID 27901495]; bisphenol A [PMID 37567409]; doxorubicin [PMID 29803840]; enzyme inhibitor [PMID 23301498]; ethyl methanesulfonate [PMID 23649840]; ivermectin [PMID 32959892]; methyl methanesulfonate [PMID 23649840]; paracetamol [PMID 21420995]; pirinixic acid [PMID 19710929]; sodium arsenite [PMID 34032870]; temozolomide [PMID 31758290]; valproic acid [PMID 17963808, 25979313].
HDHD5 is in a complex with RORA.